Candidate Homo sapiens genes, from OCR of the figure and alias matching: PTEN, CAST, PPIA, MYC, CA1, CLOCK

Caption: PI3K-Akt signaling pathway. The red rectangle represents the Hub genes, and the green represents the predicted target genes.
Paper: Prediction of the Active Components and Possible Targets of Xanthii Fructus Based on Network Pharmacology for Use in Chronic Rhinosinusitis. Shun Ding, et al. Evid Based Complement Alternat Med. 2022;2022:4473231. PMC8917441, F10
Pathway figure: Prediction of the Active Components and Possible Targets of Xanthii Fructus Based on Network Pharmacology for Use in Chronic Rhinosinusitis
